Organism: Homo sapiens
Source: TRRUST v2
Content: regulatory links found by sentence-based text mining and checked by hand

Activated targets (2):
- AURKA (aurora kinase A): PMID 16574658
- SULT2A1 (sulfotransferase family 2A member 1): PMID 19497978

Targets, direction not stated (3):
- AR (androgen receptor): PMID 22102282
- UBE2C (ubiquitin conjugating enzyme E2 C): PMID 21556051
- VDR (vitamin D receptor): PMID 17229570

Transcription factor: MED1 (mediator complex subunit 1)
